# References for Coupled Photoresponsive Ion Transporter with Transition Metal Catalysis (CPIT-TMC) (TC 2.B.138)

Chao, X., T.G. Johnson, M.C. Temian, A. Docker, A.L.D. Wallabregue, A. Scott, S.J. Conway, and M.J. Langton. (2024). Coupling Photoresponsive Transmembrane Ion Transport with Transition Metal Catalysis. J. Am. Chem. Soc. 146: 4351-4356.